Regulated operon: yllA
Organism: Bacillus subtilis 168
Source: DBTBS 4.1

Genes
Genes Synonyms Direction Genome position Function COG ID
yllA
+ 1578376..1579995 COG4365S

Operon evidence: Genome analysis
Reference: Daniel RA, et al. (1996)

Promoters

No Data

Terminator

Terminator sequence Absolute position Position from stop codon Free energy [kcal/mol] Downstream of
AAGAACCCTGACTAGTTCAGGGTTTTTTTTTATGGGT
     >>>>>>     <<<<<<
1580013..1580029
18..34
-10.4
yllA
